Curated chemical-gene interactions, Comparative Toxicogenomics Database
Organism: organism not stated

Interactions in context:
- HSPA1A protein results in increased susceptibility to the compound (PMID 26984758)
- HSPA1B protein results in increased susceptibility to the compound (PMID 26984758)

Compound: triphenyl(phenylethynyl)phosphonium (MeSH C000608764)
